Organism: Homo sapiens

Ligands in cell-cell communication lists:
- 12-HETE: listed by MEBOCOST, MetaLinksDB; metabolite receptor; metabolite activation
- 12-Keto-leukotriene B4: listed by MEBOCOST, MetaLinksDB; metabolite receptor; metabolite activation; metabolite binding; score 800
- 12S-HHT: listed by MEBOCOST, MetaLinksDB; metabolite receptor; metabolite activation
- Leukotriene B4: listed by MEBOCOST, MetaLinksDB; metabolite receptor; metabolite activation; metabolite binding; score 983
- (-)-Morphine: listed by MetaLinksDB; metabolite binding; score 382
- 12(S)-Leukotriene B4: listed by MetaLinksDB; metabolite activation
- 12-KETE: listed by MetaLinksDB; metabolite binding; score 460
- 12oxoLTB4 (made or released through PTGR1): listed by CellChatDB v2; 12oxoLTB5 signalling; non-protein signaling; PMID 33037400
- 12oxoLeukotrieneB4 (made or released through PTGR1): listed by CellPhoneDB v5; Signaling by Lipoxin/Leukotriene; ligand-receptor
- 15-HETE: listed by MetaLinksDB; metabolite activation; metabolite binding; score 517
- 2-Arachidonyl Glycerol ether: listed by MetaLinksDB; metabolite binding; score 205
- 20-Carboxy-leukotriene B4: listed by MetaLinksDB; metabolite binding; score 829
- 20-Hydroxy-leukotriene B4: listed by MetaLinksDB; metabolite binding; score 586
- 6-trans-Leukotriene B4: listed by MEBOCOST; metabolite receptor
- AGT (Angiotensinogen): listed by NicheNet v1; predicted
- AVP (Vasopressin-neurophysin 2-copeptin): listed by NicheNet v1; predicted
- Acetaldehyde: listed by MetaLinksDB; metabolite binding; score 322
- Acetylcholine: listed by MetaLinksDB; metabolite activation; score 921
- Adenosine: listed by MetaLinksDB; metabolite binding; score 237
- Alfentanil: listed by MetaLinksDB; metabolite binding; score 273
- Amitriptyline: listed by MetaLinksDB; metabolite binding; score 286
- Amoxapine: listed by MetaLinksDB; metabolite binding; score 214
- Amphetamine: listed by MetaLinksDB; metabolite binding; score 275
- Anandamide: listed by MetaLinksDB; metabolite binding; score 211
- CCK (Cholecystokinin): listed by NicheNet v1; predicted
- CYP2S1 (Cytochrome P450 2S1): listed by Pavlicev 2017
- Carvedilol: listed by MetaLinksDB; metabolite binding; score 274
- Chlorpromazine: listed by MetaLinksDB; metabolite binding; score 267
- Ciprofloxacin: listed by MetaLinksDB; metabolite binding; score 282
- Clenbuterol: listed by MetaLinksDB; metabolite binding; score 276
- Cyclohexylamine: listed by MetaLinksDB; metabolite binding; score 307
- D-Mannose: listed by MetaLinksDB; metabolite binding; score 322
- Desipramine: listed by MetaLinksDB; metabolite binding; score 280
- Dopamine: listed by MetaLinksDB; metabolite binding; score 274
- EDN1 (Endothelin-1): listed by NicheNet v1; predicted
- EDN2 (Endothelin-2): listed by NicheNet v1; predicted
- EDN3 (Endothelin-3): listed by NicheNet v1; predicted
- F2 (Prothrombin): listed by NicheNet v1; predicted
- GAST (Gastrin): listed by NicheNet v1; predicted
- GCG (Pro-glucagon): listed by NicheNet v1; predicted
- GHRL (Appetite-regulating hormone): listed by NicheNet v1; predicted
- GNRH1 (Progonadoliberin-1): listed by NicheNet v1; predicted
- GRP (Gastrin-releasing peptide): listed by NicheNet v1; predicted
- Glycine: listed by MetaLinksDB; metabolite binding; score 283
- HCRT (Hypocretin neuropeptide precursor): listed by NicheNet v1; predicted
- Histamine: listed by MetaLinksDB; metabolite binding; score 944; metabolite activation
- LTA4H (Leukotriene A-4 hydrolase): listed by OmniPath ligrecextra; PMID 33753496
- LTB4 (made or released through LTA4H): listed by CellChatDB v2; CysLTs signalling; non-protein signaling; PMID 33753496
- Leukotriene B5: listed by MetaLinksDB; metabolite binding; score 572
- Leukotriene E4: listed by MetaLinksDB; metabolite binding; score 950
- LeukotrieneB4 (made or released through LTA4H): listed by CellPhoneDB v5; Signaling by Lipoxin/Leukotriene; ligand-receptor
- NMB (Neuromedin-B): listed by NicheNet v1; predicted
- NPFF (Pro-FMRFamide-related neuropeptide FF): listed by NicheNet v1; predicted
- NTS (Neurotensin/neuromedin N): listed by NicheNet v1; predicted
- Norepinephrine: listed by MetaLinksDB; metabolite binding; score 922
- Nortriptyline: listed by MetaLinksDB; metabolite binding; score 286
- OXT (Oxytocin-neurophysin 1 proprotein): listed by NicheNet v1; predicted
- Oxymetazoline: listed by MetaLinksDB; metabolite binding; score 270
- PA(16:0/16:0): listed by MetaLinksDB; metabolite binding; score 322
- PE(16:0/16:0): listed by MetaLinksDB; metabolite binding; score 322
- PMCH (Pro-MCH): listed by NicheNet v1; predicted
- PROK1 (Prokineticin-1): listed by NicheNet v1; predicted
- PTGR1 (Prostaglandin reductase 1): listed by OmniPath ligrecextra; PMID 33037400
- Palmitic acid: listed by MetaLinksDB; metabolite binding; score 945; metabolite activation
- Polyoxyethylene 40 monostearate: listed by MetaLinksDB; metabolite binding; score 287
- Pranlukast: listed by MetaLinksDB; metabolite binding; score 815
- Prazosin: listed by MetaLinksDB; metabolite binding; score 366
- Prostaglandin E1: listed by MetaLinksDB; metabolite binding; score 271
- Prostaglandin E2: listed by MetaLinksDB; metabolite binding; score 928
- QRFP (Orexigenic neuropeptide QRFP): listed by NicheNet v1; predicted
- Retinal: listed by MetaLinksDB; metabolite binding; score 322
- SAA1 (Serum amyloid A-1 protein): listed by NicheNet v1; predicted
- Serotonin: listed by MetaLinksDB; metabolite binding; score 928
- TRH (Pro-thyrotropin-releasing hormone): listed by NicheNet v1; predicted
- Tamsulosin: listed by MetaLinksDB; metabolite binding; score 325
- Thioproperazine: listed by MetaLinksDB; metabolite binding; score 275
- Thromboxane A2: listed by MetaLinksDB; metabolite inhibition; score 921
- Thymidine: listed by MetaLinksDB; metabolite binding; score 205
- Trazodone: listed by MetaLinksDB; metabolite binding; score 209
- Trehalose: listed by MetaLinksDB; metabolite binding; score 322
- UTS2 (Urotensin-2): listed by NicheNet v1; predicted
- UTS2B (Urotensin-2B): listed by NicheNet v1; predicted
- Uridine 5'-diphosphate: listed by MetaLinksDB; metabolite binding; score 917
- Valsartan: listed by MetaLinksDB; metabolite binding; score 417; metabolite activation
- XCL1 (Lymphotactin): listed by NicheNet v1; predicted
- XCL2 (Cytokine SCM-1 beta): listed by NicheNet v1; predicted
- beta-Ionone: listed by MetaLinksDB; metabolite binding; score 322

Receptor: LTB4R2
Protein name: Leukotriene B4 receptor 2